Reaction: UDP + dADP = UMP + dATP
Mass and charge balanced.
Compounds:
- UDP (MNXM1102128; chebi:58223), C9H11N2O12P2, charge -3, SMILES O=C1C=CN([C@@H]2O[C@H](COP(=O)([O-])OP(=O)([O-])[O-])[C@@H](O)[C@H]2O)C(=O)N1
- dADP (MNXM735047; chebi:57667), C10H12N5O9P2, charge -3, SMILES NC1=NC=NC2=C1N=CN2[C@H]1C[C@H](O)[C@@H](COP(=O)([O-])OP(=O)([O-])[O-])O1
- UMP (MNXM1104823; chebi:57865), C9H11N2O9P, charge -2, SMILES O=C1C=CN([C@@H]2O[C@H](COP(=O)([O-])[O-])[C@@H](O)[C@H]2O)C(=O)N1
- dATP (MNXM286; chebi:61404), C10H12N5O12P3, charge -4, SMILES NC1=NC=NC2=C1N=CN2[C@H]1C[C@H](O)[C@@H](COP(=O)([O-])OP(=O)([O-])OP(=O)([O-])[O-])O1

The same reaction in each source database:
- BiGG: DADP C10H12N5O9P2 + UDP C9H11N2O12P2 = DATP C10H12N5O12P3 + UMP C9H11N2O9P
- BiGG: DADP C10H12N5O9P2 + UDP C9H11N2O12P2 = UMP C9H11N2O9P + DATP C10H12N5O12P3
- VMH: dATP + UMP => UDP + dADP
- VMH: dATP + UMP => dADP + UDP

Names: UMP kinase (dATP); UMP kinase (dATP),nuclear

Source identifiers: BiGG UMPK5, BiGG UMPK5n, VMH UMPK5, VMH UMPK5n
MetaNetX MNXR105122
